A drug

Properties:
* Formula: C25H31ClF2O5
* Exact mass: 484.1828
* Mol weight: 484.96

Efficacy:
* Anti-inflammatory, Glucocorticoid receptor agonist

Diseases:
* Plaque psoriasis

Targets:
* NR3C1 (GR)

Pathways of the targets:
* Neuroactive ligand-receptor interaction (hsa04080)

Class:
* Anti-inflammatory
* DG01955  Corticosteroid
* DG02068  Glucocorticoid

This drug is Halobetasol propionate (USP).
KEGG drug D04409
Also called: Ulobetasol propionate; Ultravate (TN)

Products:
* HALOBETASOL PROPIONATE (Bryant Ranch Prepack), HALOBETASOL PROPIONATE (Bryant Ranch Prepack), HALOBETASOL PROPIONATE (Bryant Ranch Prepack), HALOBETASOL PROPIONATE (Bryant Ranch Prepack), HALOBETASOL PROPIONATE (Bryant Ranch Prepack), HALOBETASOL PROPIONATE (Bryant Ranch Prepack), HALOBETASOL PROPIONATE (Coral Way Pharma), HALOBETASOL PROPIONATE (Cosette Pharmaceuticals), HALOBETASOL PROPIONATE (Cosette Pharmaceuticals), HALOBETASOL PROPIONATE (Mayne Pharma), HALOBETASOL PROPIONATE (Padagis Israel Pharmaceuticals), HALOBETASOL PROPIONATE (Padagis Israel Pharmaceuticals), HALOBETASOL PROPIONATE (QUAGEN PHARMACEUTICALS LLC), LEXETTE (Mayne Pharma)

Classification:
* Anatomical Therapeutic Chemical (ATC) classification > D DERMATOLOGICALS > D07 CORTICOSTEROIDS, DERMATOLOGICAL PREPARATIONS > D07A CORTICOSTEROIDS, PLAIN > D07AC Corticosteroids, potent (group III) > D07AC21 Ulobetasol
* USP drug classification > Dermatological Agents > Dermatitis and Pruitus Agents > Glucocorticoids, Very High Potency > Halobetasol
* Drug groups > Anti-inflammatory > DG01955  Corticosteroid > DG02068  Glucocorticoid > DG00421  Halobetasol
* Drug classes > Anti-inflammatory > DG01955  Corticosteroid
* Target-based classification of drugs > Nuclear receptors > Estrogen like receptors > 3-Ketosteroid receptor > NR3C1 (GR)
* Topical steroids potency [br08317.html] > Classification in the USA

Comment:
* ATC code: D07AC21
* Chemical structure group: DG00421
* Product (DG00421): D04409<US>
* Product (mixture): D11932<US>

Cross-references:
* CAS: 66852-54-8
* PubChem: 47206289
* LigandBox: D04409
